RHEA:28118: undecaprenyl-phosphate mannosyltransferase

Enzyme classification: EC 2.4.1.54, undecaprenyl-phosphate mannosyltransferase
Equation: di-trans,octa-cis-undecaprenyl phosphate + GDP-alpha-D-mannose = D-mannosyl di-trans,octa-cis-undecaprenyl phosphate + GDP
Left side:
- di-trans,octa-cis-undecaprenyl phosphate [ditrans,polycis-undecaprenyl phosphate(2−)]: CHEBI:60392; formula C55H89O4P, charge -2; SMILES CC(C)=CCC/C(C)=C/CC/C(C)=C/CC/C(C)=C\CC/C(C)=C\CC/C(C)=C\CC/C(C)=C\CC/C(C)=C\CC/C(C)=C\CC/C(C)=C\CC/C(C)=C\COP(=O)([O-])[O-]
- GDP-alpha-D-mannose [GDP-α-D-mannose(2−)]: CHEBI:57527; formula C16H23N5O16P2, charge -2; SMILES Nc1nc2c(ncn2[C@@H]2O[C@H](COP(=O)([O-])OP(=O)([O-])O[C@H]3O[C@H](CO)[C@@H](O)[C@H](O)[C@@H]3O)[C@@H](O)[C@H]2O)c(=O)[nH]1
Right side:
- D-mannosyl di-trans,octa-cis-undecaprenyl phosphate [D-mannosyl ditrans,polycis-undecaprenyl phosphate(1−)]: CHEBI:61761; formula C61H100O9P, charge -1; SMILES CC(C)=CCC/C(C)=C/CC/C(C)=C/CC/C(C)=C\CC/C(C)=C\CC/C(C)=C\CC/C(C)=C\CC/C(C)=C\CC/C(C)=C\CC/C(C)=C\CC/C(C)=C\COP(=O)([O-])OC1O[C@H](CO)[C@@H](O)[C@H](O)[C@@H]1O
- GDP [GDP(3−)]: CHEBI:58189; formula C10H12N5O11P2, charge -3; SMILES Nc1nc2c(ncn2[C@@H]2O[C@H](COP(=O)([O-])OP(=O)([O-])[O-])[C@@H](O)[C@H]2O)c(=O)[nH]1
Reaction SMILES (left to right): CC(C)=CCC/C(C)=C/CC/C(C)=C/CC/C(C)=C\CC/C(C)=C\CC/C(C)=C\CC/C(C)=C\CC/C(C)=C\CC/C(C)=C\CC/C(C)=C\CC/C(C)=C\COP(=O)([O-])[O-].NC1=NC2=C(N=CN2[C@@H]2O[C@H](COP(=O)([O-])OP(=O)([O-])O[C@H]3O[C@H](CO)[C@@H](O)[C@H](O)[C@@H]3O)[C@@H](O)[C@H]2O)C(=O)N1>>CC(C)=CCC/C(C)=C/CC/C(C)=C/CC/C(C)=C\CC/C(C)=C\CC/C(C)=C\CC/C(C)=C\CC/C(C)=C\CC/C(C)=C\CC/C(C)=C\CC/C(C)=C\COP(=O)([O-])OC1O[C@H](CO)[C@@H](O)[C@H](O)[C@@H]1O.NC1=NC2=C(N=CN2[C@@H]2O[C@H](COP(=O)([O-])OP(=O)([O-])[O-])[C@@H](O)[C@H]2O)C(=O)N1
Status: approved, chemically balanced.
Gene Ontology function: GO:0036427 all-trans-undecaprenyl-phosphate mannosyltransferase activity
Cross-references: MetaCyc 2.4.1.54-RXN; KEGG R07257

Enzymes curated in Swiss-Prot (1 proteins, 1 organisms):
- Micrococcus luteus (strain ATCC 4698 / DSM 20030 / JCM 1464 / CCM 169 / CCUG 5858 / IAM 1056 / NBRC 3333 / NCIMB 9278 / NCTC 2665 / VKM Ac-2230) (Micrococcus lysodeikticus): Mlut_12000, Undecaprenyl-phosphate mannosyltransferase (C5CBV8; experimental; PMID:17072001, PMID:5350943)

Literature: PMID:17072001, PMID:5350943
